Participants:
- D-erythrose 4-phosphate [D-erythrose 4-phosphate(2−)]: CHEBI:16897; formula C4H7O7P, charge -2; SMILES O=C[C@H](O)[C@H](O)COP(=O)([O-])[O-]
- H2O [water]: CHEBI:15377; formula H2O, charge 0; SMILES O
- D-erythrose: CHEBI:27904; formula C4H8O4, charge 0; SMILES O=C[C@H](O)[C@H](O)CO
- phosphate [hydrogenphosphate]: CHEBI:43474; formula HO4P, charge -2; SMILES O=P([O-])([O-])O
Reaction SMILES (left to right): [H]C(=O)[C@H](O)[C@H](O)COP(=O)([O-])[O-].[H]O[H]>>O=C[C@H](O)[C@H](O)CO.O=P([O-])([O-])O
Status: approved, chemically balanced.

Enzymes curated in Swiss-Prot (2 proteins, 2 organisms):
- Saccharomyces cerevisiae (strain ATCC 204508 / S288c) (Baker's yeast): PYP1, Polyol phosphate phosphatase PYP1 (P53981; physiological direction left-to-right; experimental; PMID:24374639, PMID:30240188)
- Schizosaccharomyces pombe (strain 972 / ATCC 24843) (Fission yeast): ptf1, Pdp3-interacting factor 1 (Q9P6N2; physiological direction left-to-right; by similarity)

Literature: PMID:30240188

These participants make up RHEA:66376: D-erythrose 4-phosphate + H2O = D-erythrose + phosphate
